The Ammonium Transporter Channel (Amt) Family (TC 1.A.11)

Transporter Classification Database family. Class 1: Channels/Pores; subclass 1.A: α-Type Channels.

The proteins of the Amt family vary in size from 391 to 622 amino acyl residues and possess 11 (N-terminus out; most members) or 12 (N-terminus in) transmembrane α-helical spanners (TMSs). The E. coli AmtB is a trimer (Blakey et al., 2002). It appears to have dual functions, transporting NH4+ and regulating nitrogen metabolism by directly interacting with regulatory proteins such as the PII protein and its homologue, GlnK (Blauwkamp and Ninfa, 2003). amtB and glnK form an operon, and GlnK regulates the activity of AmtB. Homologues are probably ubiquitous. In Azospirillum brasilense, AmtB forms a ternary complex between AmtB, GlnZ and the nitrogenase regulatory enzyme DraG (Huergo et al., 2007). Eukaryotic AmtB homologues, in general, are larger than the prokaryotic proteins. Most functionally characterized members of the family are ammonium uptake transporters (Soupene et al., 2002d). Some, but not other Amt proteins also transport methylammonium (Andrade and Einsle, 2007; Musa-Aziz et al., 2009). Detailed phylogenetic analyses of plant homologues have been published (von Wittgenstein et al. 2014). Rhesus (Rh) proteins may allow the rapid transport of CO2 across membranes (Michenkova et al. 2021). As in E. coli, in the cyanobacterium, Anabaena sp. PCC 7120. AMT transporters may play roles in the regulatory/signalling network of nitrogen metabolism as well as the existence of a novel fourth regulatory mechanism controlling glutamine synthetase activity (Perin et al. 2021).

The structures of the E. coli AmtB (1.35 Å) (Khademi et al., 2004) and the Archaeoglobus fulgidus Amt-1 (Andrade et al., 2005) have been determined. They were considered to be gas channels with two structurally similar halves that span the membrane with opposite polarity. There is a vestibule that recruits NH4+, a binding site for NH4+ or CH3-NH3+ and a 20 Å long hydrophobic channel that lowers the NH4+ pKa to below 6 using weak interactions with C-H hydrogen bond donors such as those provided by conserved histidines. Reconstitution of AmtB into vesicles led to the conclusion that it conducts uncharged NH3, releasing H+ on the outside (Soupene et al., 2002a,b,c). However, a more recent study (Fong et al., 2007) concludes that NH4+ in the transported species. Hall and Kustu (2011) showed that NH4+ transport does not require the two histidyl residues, H168 and H318, which can be replaced by acidic residues with retention of activity. Ortiz-Ramirez et al. (2011) have concluded that the bean Amt1 protein is an H+/NH4+ symporter. Analysis of the AMT gene family in chili pepper and the effects of arbuscular mycorrhizal colonization on the expression patterns of CaAMT2 geneshave been reported (Fang et al. 2023).

The E. coli ammonium channel, AmtB, and the PII signal transduction protein, GlnK, constitute an ammonium sensory system that effectively couples the intracellular nitrogen regulation system to external changes in ammonium availability. Direct binding of GlnK to AmtB inactivates the channel, thereby controlling ammonium influx in response to the intracellular nitrogen status. The stoichiometry of the complex is 1:1 for AmtB:GlnK (Durand and Merrick, 2006). Only the fully deuridylylated form of GlnK co-purifies with AmtB. Interaction of GlnK with AmtB is dependent on ATP and is sensitive to 2-oxoglutarate. Thus in vivo association and dissociation of the complex might not only be dependent on the uridylylation status of GlnK but also on the intracellular pools of ATP and 2-oxoglutarate (Durand and Merrick, 2006).

The 11 TMSs (M1-M11) of AmtB form a right handed helical bundle around each channel. Residues from helices M1, M6, M7, M8 and M9 of one monomer interact with residues from helices M1, M2 and M3 of the neighboring subunit to form an interacting surface area of 2716 Å2. Polar aromatic residues (Y and W) comprise part of the membrane-aqueous phase interface. AMTs may use a conserved allosteric control mechanism to regulate ammonium flux, potentially using a gating mechanism that limits flux to protect against ammonium toxicity (Loque et al., 2009). The effects of ammonium nitrogen concentration on Pseudomonas stutzeri F2 nitorgen assimilation and the analysis of AmtB function have been reported (Fu et al. 2023).

Amt proteins are homotrimers, in which each subunit contains a narrow pore through which substrate transport occurs. Two conserved histidyl residues in the pore of the E. coli AmtB are absolutely necessary for ammonia conductance. Crystal structures of variants confirmed that substitution of the histidine residues does not affect AmtB structure. In a subgroup of Amt proteins found only in fungi, one of the histidines is replaced by glutamate. The equivalent substitution in E. coli AmtB is partially active, and the structure of this variant suggests that the glutamate side chain can make similar interactions to those made by histidine (Javelle et al., 2006). As expected for a channel, NH3 uniport appears to occur by energy-independent, non-concentrative, bidirectional diffusion (Soupene et al., 2002a; Loque et al., 2007), but NH4+ may be the true substrate (Fong et al., 2007).

Amt proteins facilitate ammonium ion transport across the membranes of plants, fungi, and bacteria. On the basis of the structural data for E. coli AmtB, Wang et al. (2012) deduced the mechanism by which electrogenic transport occurs. Free energy calculations show that NH4+ is stable in the AmtB pore, reaching a binding site from which it can spontaneously transfer a proton to a pore-lining histidine residue (His168). The substrate may diffuse down the pore in the form of NH3, while the proton is cotransported through a highly conserved hydrogen-bonded His168-His318 pair. This constitutes a novel permeation mechanism that confers to the histidine dyad an essential mechanistic role that is equivalent to symport (Wang et al. 2012). Thus these systems blur the boundary between channels and secondary carriers.

Plant AMTs have been reported to mediate electrogenic transport as noted above. Functional analysis of AMT2 from Arabidopsis (TC #1.A.11.2.2) expressed in yeast and oocytes suggests that NH4+ is the recruited substrate, but the uncharged form (NH3) is conducted (Neuhäuser et al., 2009). AMT2 partially co-localizes with electrogenic AMTs and conducts methylamine with low affinity. This transport mechanism may apply to other plant ammonium transporters and explains the different capacities of AMTs to accumulate ammonium in the plant cell.

A P(II) signal transduction protein, GlnK, is a regulator of transmembrane ammonia conductance by AmtB in Escherichia coli. The complex formed between AmtB and inhibitory GlnK at 1.96-A resolution shows that the trimeric channel is blocked directly by GlnK. In response to intracellular nitrogen status, the ability of GlnK to block the channel is regulated by uridylylation/deuridylylation at Y51. ATP and Mg2+ augment the interaction of GlnK. The hydrolyzed product, adenosine 5'-diphosphate, orients the surface of GlnK for AmtB blockade. 2-Oxoglutarate diminishes AmtB/GlnK association (Gruswitz et al., 2007). MepB, in contrast to MepA and MepC, similarly appears to be the primary NH4+ transporter and serves as a regulator for nitrogen sensing in Fusarium fujikuroi (Teichert et al., 2007).

Many organisms from all major kingdoms of living organisms possess multiple homologues. Rhodobacter capsulatus has two Amt family homologues, AmtB and AmtY. The former, but not the latter, has been reported to be an NH4+ sensor as well as a NH3 transporter (Yakunin and Hallenbeck, 2002). Mep2 of Saccharomyces cerevisiae has been shown to function both as a transporter and as a sensor, generating a signal that regulates filamentous growth (pseudohyphal differentiation) in response to ammonium starvation (Lorenz and Heitman, 1998). This protein has an N-terminal, asparaginyl-linked glycosylated domain where only Asn-4 is glycosylated. Mep2, but not Mep1 or Mep3, has an extracytoplasmic N-terminus (Marini and André, 2000). This N-terminal domain is not required for either transport or sensing. Of the three S. cerevisiae Amt family paralogues, Mep2 exhibits higher affinity for NH4+ (1 μM) than Mep1 (10 μM), and Mep1 exhibits higher affinity than Mep3 (1 mM).

The Amt family includes the Rhesus (Rh) family of proteins, both erythroid (RhAG, RhD and RhCE) and non-erythroid (RhCG, RhBG and RhGK). In the mammalian kidney collecting duct, RhBG is in the basolateral membrane while RhCG is in the apical membrane. Basolateral anchoring of RhBG requires ankyrin-G (Lopez et al., 2005). It has been proposed that some of these proteins are CO2 channels, but this suggestion has not been substantiated (Soupene et al., 2002d).

Loque et al. (2007) have shown that the soluble, cytosolic C-terminus of Amt1.1 of Arabidopsis thaliana is an allosteric regulator. This domain is conserved between bacteria, fungi and plants. Mutations in this domain lead to loss of transport activity. The crystal structure of an Amt family member from Archaeoglobus fulgidus suggests that the C-terminal domain interacts physically with the cytosolic loops of the neighboring subunit. Phosphorylation of conserved sites in the C-terminal domain with conformational coupling between monomers may allow tight regulation of transport and sensing (Loque et al., 2007).

In Cryptococcus neoformans, Amt1 and Amt2 are low and high affinity ammonium permeases, respectively. AMT2 is transcriptionally induced in response to nitrogen limitation whereas AMT1 is constitutively expressed. Amt2 is required for the initiation of invasive growth of haploid cells under low nitrogen conditions and for the mating of wild type cells under the same conditions. It was proposed that Amt2 may be a new fungal ammonium sensor and an element of the signaling cascades that govern the mating of C. neoformans in response to environmental nutritional cues (Rutherford et al., 2007).

The C-terminal cytoplasmic domains allosterically activate adjacent channels in the trimeric structures of Amt channels. Mutations in helix 1 yield up to 100-fold lower affinity with 10-fold increased flux (Loqué et al., 2007; Loqué et al., 2009) in A. fulgidus (TC# 1.A.11.2.7). The A. thaliana protein, Amt1;1 (TC# 1.A.11.2.1), is phosphorylated on Thr460 giving rise to inhibition in response to high [NH3] (Lalonde et al., 2008; Lanquar et al., 2009; Yuan et al., 2007). Bactrocera speicies, common agricultural pests within Tephritidae, exhibit numerous ecological similarities, offering a solid foundation for studying Amt characteristics in this family. Zhang et al. 2024 elucidated the sequences, evolutionary relationships, and expression patterns of Amt in these four species. The results indicated that these Amts share the same open reading frame, containing 1770 bp that encode a protein of 589 amino acyl residues. These Amt proteins exhibit the typical structural characteristics of Amts, including an 11-transmembrane domain with an extracellular N-terminus and an intracellular C-terminus. They also have the ability to form trimers in the membrane. Additionally, they contain three conserved amino acid residues essential for ammonia transport: A189, H195, and H352. Phylogenetic and expression pattern analyses showed that they are highly conserved in Diptera and are significantly expressed in antennae (Zhang et al. 2024).

There is presently no direct evidence to support the idea that Rh proteins transport CO2/H2CO3. However, physiological studies in the green alga Chlamydomonas reinhardtii do suggest its Rh1 protein is involved in CO2 metabolism (Soupene et al., 2004). In addition, structural work on the Rh protein of Nitrosomonas europaea identified a CO2 binding site on the substrate conduction pathway (Andrade et al., 2005a). By analogy to the Amt proteins (transport of hydrated ammonia), some Rh proteins may transport H2CO3, but this is hypothetical.

Amt proteins appear to function as channel/carrier hybrids. Consistent with these proteins functioning as channels, structural studies indicate that there are no large overall conformational differences between substrate-free and substrate-complexed proteins. Andrade et al., 2005b did find evidence that TMS5 of Archaeoglobus fulgidus Amt-1 could move in a way that could be functionally significant. Genetic work (Inwood et al., 2009) suggests that such movement - an oscillation of TMS5 - may control the opening of both the entrance and exit to the AmtB conduction pore. Furthermore, work conducted by (Fong et al., 2007) indicated that AmtB concentrates methylammonium. The movement of TMS5 during substrate transport and the ability to concentrate substrate are characteristics of a carrier-type transporter. Whether NH4+ dissociates as it goes through the channel with NH3 going through the pore and H+ taking another route is a separate question. Because the conduction pore is hydrophobic, a mechanism based on NH4+ dissociation to NH3 and H+ appears possible.

The transport of NH4+ is an active process as has been suggested experimentally by several groups. By working with an AmtB mutant in a ΔglnA background, methylammonium was concentrated roughly 100-fold (Fong et al., 2007). Accumulation was prevented by CCCP and, thus, was dependent upon the proton motive force. This experiment suggested that Amts are carriers rather than channels as suggested by several other studies. There are 16 soybean Amts that fall into two groups, 1 (10 genes) and 2 (6 genes). GmAMTs may differentially and/or redundantly regulate ammonium transport during plant development and in response to environmental factors, including nodulation genes involved in Rhzobial symbiotic N2 fixation (Yang et al. 2023).

The X-ray structures have revealed that the pore of the Amt and Rh proteins is characterized by a hydrophobic portion about 12A long in which electronic density was observed in the crystallographic study of AmtB from Escherichia coli. This electronic density was initially only observed when crystals were grown in the presence of ammonium and was thus attributed to ammonia molecules. The Amt/Rh protein mechanism might involve the single-file diffusion of NH3 molecules. However, the pore could also be filled with water molecules. The possible presence of water molecules in the pore lumen calls for a reassessment of the notion that Amt/Rh proteins work as plain NH3 channels. Indeed, functional experiments on plant ammonium transporters and rhesus proteins suggest a variety of permeation mechanisms including the passive diffusion of NH3, the antiport of NH4+/H+, the transport of NH4+, or the cotransport of NH3/H+Lamoureux et al. (2010) discuss these mechanisms in light of functional and simulation studies on the AmtB transporter.

Numerous insects are attracted to low levels of ammonia, utilizing it as a cue to locate food sources. Amt, an, atypical olfactory receptor that mediates the detection of ammonia in insects. The species Bactrocera dorsalis, Bactrocera cucurbitae, Bactrocera correcta and Bactrocera tau are common agricultural pests within Tephritidae. Zhang et al. 2024 determined the expression patterns of Amt in these four species. The results indicated that these Amts share the same open reading frame, containing 1770 bp that encode a protein of 589 amino acid residues. These Amt proteins exhibit the typical structural characteristics of Amts, including an 11-transmembrane domain with an extracellular N-terminus and an intracellular C-terminus. They also have the ability to form trimers in the membrane. Additionally, they contain three conserved amino acid residues essential for ammonia transport: A189, H195, and H352. Phylogenetic and expression pattern analyses showed that they are highly conserved in Diptera and are significantly expressed in antennae (Zhang et al. 2024).

Note: The AMT family was previously given the TC# 2.A.49.

The generalized transport reactions catalyzed by members of the Amt family are suggested to be:

(1) NH4+ (out) ⇌ NH4+ (in)

[In E. coli, NH4+, rather than NH3, may be the substrate of AmtB, but controversy still exists (Fong et al., 2007; Ishikita and Knapp, 2007; Javelle et al., 2006). If NH4+ is transported, K+ possibly serves as a counter ion in an antiport process with K+ (Fong et al., 2007).]